# Cularine
KEGG compound C09411

[Properties]
Formula: C20H23NO4
Exact mass: 341.1627
Mol weight: 341.40

[Cross-references]
CAS: 479-39-0
PubChem: 11602
KNApSAcK: C00001842
NIKKAJI: J79.627A
